Pentalen-13-al (cpd21178) in ModelSEED biochemistry

formula C15H22O, charge 0, mass 218.0; SMILES C[C@@H]1CC[C@H]2C(C=O)=C[C@@H]3CC(C)(C)C[C@@]132; InChIKey JWMGZDVPJPOYGL-IKVITTDRSA-N

Synonyms: (1R,3aR,5aS,8aR)-1,7,7-trimethyl-1,2,3,3a,5a,6,7,8-octahydrocyclopenta[c]pentalene-4-carbaldehyde; pentalenal

KEGG C19939; MetaCyc CPD-13617; ChEBI 63244

Formed in:
- NADPH + O2 + H+ + Pentalen-13-ol => 2 H2O + NADP + Pentalen-13-al (rxn16654, EC 1.14.13.133)
- 2 NADPH + 2 O2 + 2 H+ + Pentalenene => 3 H2O + 2 NADP + Pentalen-13-al (rxn16655, EC 1.14.13.133)
- O2 + 2 H+ + Pentalen-13-ol + 2 Reduced-ferredoxins <=> 2 H2O + Pentalen-13-al + 2 Oxidized-ferredoxins (rxn45625)
- 2 O2 + 4 H+ + Pentalenene + 4 Reduced-ferredoxins <=> 3 H2O + Pentalen-13-al + 4 Oxidized-ferredoxins (rxn48160, EC 1.14.15.32)
- 2 O2 + 4 H+ + Pentalenene + 4 reduced [2Fe-2S]-[ferredoxin] <=> 3 H2O + Pentalen-13-al + 4 oxidized [2Fe-2S]-[ferredoxin] (rxn50018)
- O2 + 2 H+ + Pentalen-13-ol + 2 reduced [2Fe-2S]-[ferredoxin] <=> 2 H2O + Pentalen-13-al + 2 oxidized [2Fe-2S]-[ferredoxin] (rxn50020)
Consumed in:
- NADPH + O2 + Pentalen-13-al => H2O + NADP + 1-deoxypentalenate (rxn23080, EC 1.14.13.-)
- O2 + H+ + Pentalen-13-al + 2 Reduced-ferredoxins <=> H2O + 1-deoxypentalenate + 2 Oxidized-ferredoxins (rxn41624)